Causal activity model. Organism: Danio rerio.

1. activity of slc7a10b [PMID 33408126]
   is causally upstream of or within energy homeostasis [PMID 33408126]

Gene products: slc7a10b

Model: adipocyte and energy homeostasis enabled by slc7a10b (D.rerio)